L-histidine biosynthesis in Rhizobium etli (strain ATCC 51251 / DSM 11541 / JCM 21823 / NBRC 15573 / CFN 42)

Class: Amino-acid biosynthesis

Sub-pathway: L-histidine from 5-phospho-alpha-D-ribose 1-diphosphate
Step 1 of 9: ATP phosphoribosyltransferase, gene hisG (RHE_CH00823), UniProt Q2KC02, EC 2.4.2.17
  1-(5-phospho-beta-D-ribosyl)-ATP + diphosphate = 5-phospho-alpha-D-ribose 1-diphosphate + ATP [RHEA:18473]
  Location: Cytoplasm
  Function: Catalyzes the condensation of ATP and 5-phosphoribose 1-diphosphate to form N'-(5'-phosphoribosyl)-ATP (PR-ATP). Has a crucial role in the pathway because the rate of histidine biosynthesis seems to be controlled primarily by regulation of HisG enzymatic activity (By similarity).
Step 1 of 9: ATP phosphoribosyltransferase regulatory subunit, gene hisZ (RHE_CH00822), UniProt Q2KC03
  Location: Cytoplasm
  Function: Required for the first step of histidine biosynthesis. May allow the feedback regulation of ATP phosphoribosyltransferase activity by histidine.
  Evidence for the pathway: by sequence model
Step 2 of 9: Phosphoribosyl-ATP pyrophosphatase, gene hisE (RHE_CH00041), UniProt Q2KE62, EC 3.6.1.31
  1-(5-phospho-beta-D-ribosyl)-ATP + H2O = 1-(5-phospho-beta-D-ribosyl)-5'-AMP + diphosphate + H(+) [RHEA:22828]
  Location: Cytoplasm
  Evidence for the pathway: by sequence model
Step 3 of 9: Phosphoribosyl-AMP cyclohydrolase, gene hisI (RHE_CH02202), UniProt Q2K853, EC 3.5.4.19
  1-(5-phospho-beta-D-ribosyl)-5'-AMP + H2O = 1-(5-phospho-beta-D-ribosyl)-5-[(5-phospho-beta-D-ribosylamino)methylideneamino]imidazole-4-carboxamide [RHEA:20049]
  Cofactors: Mg(2+), Zn(2+)
  Location: Cytoplasm
  Function: Catalyzes the hydrolysis of the adenine ring of phosphoribosyl-AMP.
  Evidence for the pathway: by sequence model
Step 4 of 9: 1-(5-phosphoribosyl)-5-[(5-phosphoribosylamino)methylideneamino] imidazole-4-carboxamide isomerase, gene hisA (RHE_CH00043), UniProt Q2KE60, EC 5.3.1.16
  1-(5-phospho-beta-D-ribosyl)-5-[(5-phospho-beta-D-ribosylamino)methylideneamino]imidazole-4-carboxamide = 5-[(5-phospho-1-deoxy-D-ribulos-1-ylimino)methylamino]-1-(5-phospho-beta-D-ribosyl)imidazole-4-carboxamide [RHEA:15469]
  Location: Cytoplasm
  Evidence for the pathway: by sequence model
Step 6 of 9: Imidazoleglycerol-phosphate dehydratase, gene hisB (RHE_CH00047), UniProt Q2KE56, EC 4.2.1.19
  D-erythro-1-(imidazol-4-yl)glycerol 3-phosphate = 3-(imidazol-4-yl)-2-oxopropyl phosphate + H2O [RHEA:11040]
  Location: Cytoplasm
  Evidence for the pathway: by sequence model
